Curated chemical-gene interactions, Comparative Toxicogenomics Database
Organism: Mus musculus

The compound results in increased activity of protein:
- Pparg (PMID 26135921)

Compound: corexit 9500 (MeSH C470995)
